hydrogen production IV (MetaCyc pathway)

1 reaction in ModelSEED biochemistry, ordered through shared intermediates.

1. NADP + H2 <=> NADPH + H+
  hydrogen:NADP+ oxidoreductase, rxn07200; EC 1.12.1.3; dG'0 14.4 +/- 1.5 kcal/mol (dGPredictor)

Classes: Hydrogen Oxidation; Hydrogen Production; Chemoautotrophic Energy Metabolism; Generation of Precursor Metabolite and Energy